Type: small molecule
Organism: Homo sapiens

Targets:
- [this small molecule] up-regulates the quantity of acetoacetyl-CoA(4-) (small molecule) as its precursor. PMID 16176262

Regulator: (S)-3-hydroxybutanoyl-CoA
Identifier: CHEBI:15453